L-valine biosynthesis in Polaromonas sp. (strain JS666 / ATCC BAA-500)

Class: Amino-acid biosynthesis

Sub-pathway: L-valine from pyruvate
Step 2 of 4: Ketol-acid reductoisomerase (NADP(+)), gene ilvC (Bpro_2319), UniProt Q12B50, EC 1.1.1.86
  (2R)-2,3-dihydroxy-3-methylbutanoate + NADP(+) = (2S)-2-acetolactate + NADPH + H(+) [RHEA:22068]
  (2R,3R)-2,3-dihydroxy-3-methylpentanoate + NADP(+) = (S)-2-ethyl-2-hydroxy-3-oxobutanoate + NADPH + H(+) [RHEA:13493]
  Cofactors: Mg(2+)
  Function: Involved in the biosynthesis of branched-chain amino acids (BCAA). Catalyzes an alkyl-migration followed by a ketol-acid reduction of (S)-2-acetolactate (S2AL) to yield (R)-2,3-dihydroxy-isovalerate. In the isomerase reaction, S2AL is rearranged via a Mg-dependent methyl migration to produce 3-hydroxy-3-methyl-2-ketobutyrate (HMKB). In the reductase reaction, this 2-ketoacid undergoes a metal-dependent reduction by NADPH to yield (R)-2,3-dihydroxy-isovalerate.
  Evidence for the pathway: by sequence model
Step 3 of 4: Dihydroxy-acid dehydratase, gene ilvD (Bpro_2052), UniProt Q12BW0, EC 4.2.1.9
  (2R)-2,3-dihydroxy-3-methylbutanoate => 3-methyl-2-oxobutanoate + H2O [RHEA:24809]
  (2R,3R)-2,3-dihydroxy-3-methylpentanoate => (S)-3-methyl-2-oxopentanoate + H2O [RHEA:27694]
  Cofactors: [2Fe-2S] cluster, Mg(2+)
  Evidence for the pathway: by sequence model
